# nemonapride
Type: synthetic organic

Targets:
1. D3 receptor [DRD3] (antagonist; pKi 9.2-9.3; human; PMID 7907989, 8301592)
2. D4 receptor [DRD4] (antagonist; pKd 10.0; human; PMID 8248849)